Pkce (protein kinase C, epsilon)
Rattus norvegicus, PhosphoSitePlus kinase-substrate dataset

Notation: residue and position, then seven residues on each side, with modifiable residues in lower case

Substrates (1):
- Trpv1 (transient receptor potential cation channel, subfamily V, member 1): T704 WKLQRAItILDTEKS (in vivo, no information kinase); S502 YFLQRRPsLKSLFVD in Ion_trans (in vivo, no information kinase)
